Pathway figure: Exosome cargo sorting
Paper: The role of exosomes in immunopathology and potential therapeutic implications. Wenhui Wang, et al. Cell Mol Immunol. 2025 Jul 14;22(9). PMC12398553, F2
Text mining of the figure suggests these Homo sapiens genes: AGO2, HNRNPA2B1, SNF8, KRAS, ALYREF, FUS
Text mining of the figure suggests these Mus musculus genes: Ago2, Hnrnpa2b1, Snf8, Kras, Alyref, Fus

Caption: Regulation of exosome cargo sorting. Proteins are sorted into exosomes through ESCRT-dependent mechanisms, such as ubiquitinated GPCR143 and PD-L1, which are sorted to exosomes after being recognized by HRS. Tetraspanis and Rab22a-NeoF1 can be recognized by ESCRT complexes and are thus sorted into exosomes. ESCRT-independent pathways involve LAMP2A-dependent exosomal sorting of proteins with the KFERQ motif. Alix-associated Ago2 or TfR are sorted to exosomes via an ESCRT-independent pathway. Proteins, including SNF8, KRAS, Lupus La, and YBP1, are involved in miRNA sorting into exosomes. RBPs hnRNPA2B1, Alyref, and Fus facilitate the exosomal sorting of miRNAs by recognizing specific motifs in miRNAs
